# kanamycin-B:carbamoyl-phosphate ligase (AMP,phosphate-forming)
KEGG reaction R11279

[Equation]
Kanamycin B + Carbamoyl phosphate + ATP + H2O <=> Nebramycin factor 4 + AMP + Diphosphate + Orthophosphate

[Compounds]
  H2O (C00001, H2O)
  ATP (C00002, C10H16N5O13P3)
  Orthophosphate (C00009, H3PO4)
  Diphosphate (C00013, H4P2O7)
  AMP (C00020, C10H14N5O7P)
  Carbamoyl phosphate (C00169, CH4NO5P)
  Kanamycin B (C00825, C18H37N5O10)
  Nebramycin factor 4 (C18000, C19H38N6O11)

[Substrate-product pairs]
  Kanamycin B / Nebramycin factor 4 (RC00041)

[Pathways]
  Neomycin, kanamycin and gentamicin biosynthesis (map00524)
  Biosynthesis of secondary metabolites (map01110)

[Enzymes]
  nebramycin 5' synthase (EC 6.1.2.2)

[Orthologs]
  nebramycin 5' synthase (tobZ, K20579)
